Organism: Shigella boydii serotype 4 (strain Sb227)

Regulator: Arginine repressor, gene argR (SBO_3152), UniProt Q31WA5
  Location: Cytoplasm
  Function: Regulates arginine biosynthesis genes.

Sub-pathway: L-ornithine from N(2)-acetyl-L-ornithine (linear)
Step 1 of 1: Acetylornithine deacetylase, gene argE (SBO_3976), UniProt Q31U31, EC 3.5.1.16
  N(2)-acetyl-L-ornithine + H2O = L-ornithine + acetate [RHEA:15941]
  Cofactors: Zn(2+), Co(2+), glutathione
  Location: Cytoplasm
  Evidence for the pathway: by sequence model

Sub-pathway: L-arginine from L-ornithine and carbamoyl phosphate
Step 1 of 3: Ornithine carbamoyltransferase, gene argI (SBO_4188), UniProt Q31TJ4, EC 2.1.3.3
  carbamoyl phosphate + L-ornithine = L-citrulline + phosphate + H(+) [RHEA:19513]
  Location: Cytoplasm
  Function: Reversibly catalyzes the transfer of the carbamoyl group from carbamoyl phosphate (CP) to the N(epsilon) atom of ornithine (ORN) to produce L-citrulline.
  Evidence for the pathway: by sequence model
Step 2 of 3: Argininosuccinate synthase, gene argG (SBO_3210), UniProt Q31W50, EC 6.3.4.5
  L-citrulline + L-aspartate + ATP = 2-(N(omega)-L-arginino)succinate + AMP + diphosphate + H(+) [RHEA:10932]
  Location: Cytoplasm
  Evidence for the pathway: by sequence model
Step 3 of 3: Argininosuccinate lyase, gene argH (SBO_3979), UniProt Q31U28, EC 4.3.2.1
  2-(N(omega)-L-arginino)succinate = fumarate + L-arginine [RHEA:24020]
  Location: Cytoplasm
  Evidence for the pathway: by sequence model

Sub-pathway: N(2)-acetyl-L-ornithine from L-glutamate
Step 2 of 4: Acetylglutamate kinase, gene argB (SBO_3978), UniProt Q31U29, EC 2.7.2.8
  N-acetyl-L-glutamate + ATP = N-acetyl-L-glutamyl 5-phosphate + ADP [RHEA:14629]
  Location: Cytoplasm
  Function: Catalyzes the ATP-dependent phosphorylation of N-acetyl-L-glutamate.
  Evidence for the pathway: by sequence model

Pathway: L-arginine biosynthesis (amino-acid biosynthesis) in Shigella boydii serotype 4 (strain Sb227).
